Equation: 19-(4-hydroxyphenyl)nonadecanoate + holo-[(phenol)carboxyphthiodiolenone synthase] + ATP = 19-(4-hydroxyphenyl)nonadecanoyl-[(phenol)carboxyphthiodiolenone synthase] + AMP + diphosphate
Left side:
- 19-(4-hydroxyphenyl)nonadecanoate: CHEBI:91236; formula C25H41O3, charge -1; SMILES O=C([O-])CCCCCCCCCCCCCCCCCCc1ccc(O)cc1
- holo-[(phenol)carboxyphthiodiolenone synthase]: GENERIC:14271; reactive part O-(pantetheine-4'-phosphoryl)-L-serine residue (CHEBI:64479)
- ATP [ATP(4−)]: CHEBI:30616; formula C10H12N5O13P3, charge -4; SMILES Nc1ncnc2c1ncn2[C@@H]1O[C@H](COP(=O)([O-])OP(=O)([O-])OP(=O)([O-])[O-])[C@@H](O)[C@H]1O
Right side:
- 19-(4-hydroxyphenyl)nonadecanoyl-[(phenol)carboxyphthiodiolenone synthase]: GENERIC:14273; reactive part O-(S-19-(4-hydroxyphenyl)-nonadecanoylpantetheine-4'-phosphoryl)serine residue (CHEBI:133301)
- AMP [adenosine 5'-monophosphate(2−)]: CHEBI:456215; formula C10H12N5O7P, charge -2; SMILES Nc1ncnc2c1ncn2[C@@H]1O[C@H](COP(=O)([O-])[O-])[C@@H](O)[C@H]1O
- diphosphate [diphosphate(3−)]: CHEBI:33019; formula HO7P2, charge -3; SMILES O=P([O-])([O-])OP(=O)([O-])O
Reaction SMILES (left to right): O=C([O-])CCCCCCCCCCCCCCCCCCC1=CC=C(O)C=C1.*N[C@@H](COP(=O)([O-])OCC(C)(C)[C@@H](O)C(=O)NCCC(=O)NCCS)C(*)=O.NC1=NC=NC2=C1N=CN2[C@@H]1O[C@H](COP(=O)([O-])OP(=O)([O-])OP(=O)([O-])[O-])[C@@H](O)[C@H]1O>>*N[C@@H](COP(=O)([O-])OCC(C)(C)[C@@H](O)C(=O)NCCC(=O)NCCSC(=O)CCCCCCCCCCCCCCCCCCC1=CC=C(O)C=C1)C(*)=O.NC1=NC=NC2=C1N=CN2[C@@H]1O[C@H](COP(=O)([O-])[O-])[C@@H](O)[C@H]1O.O=P([O-])([O-])OP(=O)([O-])O
Status: approved, chemically balanced.

Enzymes curated in Swiss-Prot (3 proteins, 3 organisms):
- Mycobacterium tuberculosis (strain ATCC 25618 / H37Rv): fadD29 (P95141; experimental; PMID:20553505)
- Mycobacterium bovis (strain ATCC BAA-935 / AF2122/97): fadD29 (Q7TXK5; by similarity)
- Mycobacterium marinum (strain ATCC BAA-535 / M): fadD29 (B2HIL4; curator inference; PMID:25561717)

Literature: PMID:25561717, PMID:20553505

Enzyme classification: EC 6.2.1.51, 4-hydroxyphenylalkanoate adenylyltransferase FadD29
Cross-references: MetaCyc RXN-18537; KEGG R11924
Comment: Multi-step reaction: RHEA:49368 and RHEA:55732
Rhea entry RHEA:55728.
